Pathway figure: Therapeutic Potential of Common Herbal and Nano-Based Herbal Formulations against Ovarian Cancer: New Insight into the Current Evidence
Paper: The Therapeutic Potential of Common Herbal and Nano-Based Herbal Formulations against Ovarian Cancer: New Insight into the Current Evidence. Fatemeh Rezaei-Tazangi, et al. Pharmaceuticals (Basel). 2021 Dec;14(12):1315. PMC8705681, F4
Text mining of the figure suggests these Homo sapiens genes: STAT3, WNT1, WNT2, WNT2B, WNT3, WNT3A, WNT4, WNT6, WNT7A, WNT7B, WNT8A, WNT8B, WNT9A, WNT9B, WNT10A, WNT10B, WNT11, WNT16, WNT5A, WNT5B, NOTCH1, NOTCH2, NOTCH3, NOTCH4, ITK, SLC22A3, NFKB1, CASP1, CASP2, CASP4, CASP5, CASP6, CASP8, CASP9, CASP10, CASP12, CASP14, CASP3, CASP7, DUSP1, PRKAA1, PRKAA2, PRKAB1, PRKAB2, PRKAG1, PRKAG2, PRKAG3, NPS

Caption: Resveratrol (Res) can trigger various mechanisms involved in ovarian cancer treatment. Res can stimulate mitogen-activated protein (MAP) kinase phosphatase-1 (MKP-1) that leads to inhibition of NF-ĸB pathway and subsequently contributes to inflammation suppression and ovarian cancer improvement. Furthermore, the administration of Res can stimulate apoptosome complex formation, caspase activation, and mitochondrial secretion of cytochrome c, which all end in inhibition of growth and stimulation of cell death. In addition, Res suppresses glycolysis in ovarian cancer cells that can be effective in ovarian cancer treatment. Res can act against ovarian cancer through AMPK activation, downregulation of the protein cyclin D1, and inhibition of EMT, STAT3, Notch, and Wnt signaling pathways, leading to ovarian cancer treatment. Moreover, consumption of Res—(Zinc oxide) ZnO nanohybrid can lead to the generation of ROS in ovarian cancer cell lines and exert anti-cancer effects on ovarian cancer. In addition, Res–bovine serum albumin (BSA) NPs induce ovarian cancer cell necrosis and cellular apoptosis, attenuating tumor growth in ovarian cancer. EMT, Epithelial–mesenchymal transition; Cyst C, Cytochrome c; STAT3, Signal transducer, and activator of transcription 3; NF-ĸB, Nuclear factor-kappaB.
